Organism: Homo sapiens
EC: 3.6.5.-
Location: Cytoplasm
General function: Involved in GTPase activity
Specific function: Binds GTP, GDP and GMP. Hydrolyzes GTP very efficiently; GDP rather than GMP is the major reaction product. Plays a role in erythroid differentiation
Domains: GBP (PF02263), GBP_C (PF02841)

Associated metabolites
Guanosine triphosphate

Gene Ontology
Function: nucleotide binding; gtpase activity; gtp binding; guanyl ribonucleotide binding; guanyl nucleotide binding; nucleoside-triphosphatase activity; purine nucleotide binding; pyrophosphatase activity; hydrolase activity, acting on acid anhydrides, in phosphorus-containing anhydrides; hydrolase activity, acting on acid anhydrides; hydrolase activity; catalytic activity; binding

References
PMID 14702039, PMID 15489334, PMID 16916647, PMID 17974005, PMID 12693554

Protein: Guanylate-binding protein 4 (gene GBP4, UniProt Q96PP9, HMDBP08417, locus 1p22.2); also called GBP-4, GTP-binding protein 4, Guanine nucleotide-binding protein 4